ZNF503 (zinc finger protein 503)
Homo sapiens, CollecTRI

Content: signed transcription factor to target gene interactions collected from curated and text-mined resources

Repressed targets (3):
- GATA3 (GATA binding protein 3): SIGNOR; PMID 28258171
- CDH1 (cadherin 1): SIGNOR; PMID 25538248
- ZNF503 (zinc finger protein 503): GOA; PMID 20735826
